Prkcg
Rattus norvegicus, iPTMnet

Note: the organism is that of the substrates

Substrates (phosphorylation sites) (1):
- Gja1 (gap junction protein, alpha 1): S368 (SIGNOR); PMID 10871288
